Data on one enzyme class from the literature (BRENDA) (part 9 of 14)
Reaction: a 1,2-diacylglycerol 3-phosphate + H2O = a 1,2-diacyl-sn-glycerol + phosphate

Source tissue:
- DPPL1 is ubiquitously expressed in various tissues and cells, overview; Homo sapiens [Takeuchi 2007]
- DPPL2 mRNA is restricted to several tissues, expression in cancer cell lines, overview; Homo sapiens [Takeuchi 2007]
- Swiss 3T3 cell; Mus musculus [McDermott 2006]
- expression of isozymes PAPalpha and PAPbeta in several cowpea organs; Vigna unguiculata [Franca 2008]
- expression pattern and translocation of Wun and Wun2 during gut development; Drosophila melanogaster [Pyne 2004]
- isoenzyme PAP-2b is almost ubiquitously in all human tissues, isoenzyme PAP-2a is undetectable in thymus, placenta and leukocytes; Homo sapiens [Kai 1997]
- isoform lipin-1gamma is not detected in skeletal muscle, liver and small intestine; Homo sapiens [Wang 2011]
- isozymes LPP1 and LPP3 show a wide tissue distribution; Mus musculus, Homo sapiens [Pyne 2004]
- the expression of LPP1-3 is reduced upon preadipocyte differentiation to adipocytes; Rattus norvegicus [Pyne 2004]
- tissue distribution; Homo sapiens [Brindley 2004]
- tissue distribution of PAP2d expression, no expression of PAP2d in leukocytes, small intestine, prostate, ovary, thymus, splen, pancreas, liver, and heart; Homo sapiens [Sun 2005]
- tissue expression patterns of lipin isozymes, overview, lipin-1 is responsible for PAP1 activity in adipose tissue and skeletal muscle; Mus musculus [Donkor 2007]
- tissue-dependent regulation of PAP1, overview; Mus musculus, Homo sapiens, Rattus norvegicus [Reue 2008]
- triceps muscle; Rattus norvegicus [Higashida 2008]
- visceral adipose tissue; Homo sapiens [Mlinar 2008]
- 3T3-L1 cell; Mus musculus [Harris 2007, Koh 2008, Zhang 2008b, Kim 2010, Bou Khalil 2010]
- 3T3-L1 cell (lipin-1 and lipin-2); Mus musculus [Brindley 2009a]
- A-549 cell; Homo sapiens [Takeuchi 2007]
- adipocyte; Rattus norvegicus, Mus musculus, Homo sapiens [Pyne 2004, Harris 2007, Zhang 2008b, Reue 2009, Kim 2010, Siniossoglou 2009, Bou Khalil 2010]
- adipose tissue; Rattus norvegicus, Mus musculus [Wells 1986, Jamdar 1984, Jamdar 1983, Jamdar 1994, Federico 2018]
- adipose tissue (PAP1 activity increases during adipogenesis); Mus musculus, Homo sapiens [Grimsey 2008]
- adipose tissue (lipin-1); Mus musculus [Reue 2009]
- adipose tissue (lipin-1 accounts for all of the PAP1 activity in adipose tissue and skeletal muscle); Mus musculus, Homo sapiens, Rattus norvegicus [Reue 2008]
- alveolar cell type II; Mesocricetus auratus [Meban 1972]
- alveolar cell type II (PAP-2); Rattus norvegicus [Nanjundan 2000]
- aorta; Homo sapiens [Brindley 2004]
- aortic endothelial cell; Homo sapiens [Touat-Hamici 2016]
- bladder; Homo sapiens [Brindley 2004]
- blood (lipin-2, in circulating red blood cells, at ca. 10% of the levels observed in liver); Mus musculus [Donkor 2009]
- blood platelet; Mus musculus, Homo sapiens, Rattus norvegicus, Canis lupus familiaris [Pyne 2005]
- blood vessel (synovium containing, specific expression of DPPL2); Homo sapiens [Takeuchi 2007]
- bone (low levels of lipin-2, in bone and bone marrow, at 1020% the levels in liver); Mus musculus [Donkor 2009]
- bone marrow (lipin-2); Mus musculus [Donkor 2009]
- brain; Homo sapiens, Rattus norvegicus, Mus musculus [Kai 1997, Waggoner 1995, Schoonderwoerd 1990, Brindley 2004, Sun 2005, Harris 2007]
- brain (LPP-2 predominantly); Homo sapiens [Brindley 2004]
- brain (fatty liver dystrophy mice contain dramatically lower levels of Mg2+-dependent PAP activity than wild-type mice); Mus musculus [Harris 2007]
- brain (isozyme DPPL2); Homo sapiens [Takeuchi 2007]
- brain (isozyme LPP2); Homo sapiens [Pyne 2004]
- brain (lipin-1); Mus musculus [Reue 2009]
- brain (lipin-1, whereas lipin-1alpha is the predominant form); Mus musculus [Liu 2009]
- brain (lipin-1gamma is the main isoform in the brain); Homo sapiens [Wang 2011]
- brain (lipin-2, in the cortex, hippocampus, thalamus, and hypothalamus); Mus musculus [Donkor 2009]
- bronchial epithelial cell; Homo sapiens [Brindley 2009b]
- brown adipose tissue; Mus musculus, Homo sapiens, Rattus norvegicus [Donkor 2007, Bou Khalil 2010]
- central nervous system; Drosophila melanogaster [Pyne 2009]
- cerebellum (isozyme PAP1 in all subcellular fractions, isozyme PAP2 in cytosol); Rattus norvegicus [Pasquare 2004]
- cerebral cortical neuron; Mus musculus, Homo sapiens [Bou Khalil 2010]
- CHO cell; Cricetulus griseus [Long 2008]
- colon; Homo sapiens [Kai 1997, Sun 2005]
- cotyledon (developing cotyledon); Momordica charantia [Cao 2014]
- duodenum (lipin-2); Mus musculus [Donkor 2009]
- embryo; Caenorhabditis elegans, Drosophila melanogaster, Mus musculus, Homo sapiens [Gorjanacz 2009, Brindley 2009b, Bou Khalil 2010]
- embryo (ectopic expression); Drosophila melanogaster [Burnett 2004]
- embryo (expression pattern of Wun and Wun2 during embryogenesis); Drosophila melanogaster [Pyne 2004]
- embryonic fibroblast; Mus musculus [Pyne 2009, Ren 2010]
- embryonic germ cell; Drosophila melanogaster [Renault 2010]
- endothelial cell (isozyme DPPL2); Homo sapiens [Takeuchi 2007]
- endothelium (specific expression of DPPL2, expression in endothelial cell lines, overview); Homo sapiens [Takeuchi 2007]
- epithelium; Rattus norvegicus [Pyne 2004]
- esophagus (lipin-2); Mus musculus [Donkor 2009]
- eye (rod outer segment); Bos taurus [Pasquare 2000]
- fibroblast; Mus musculus, Rattus norvegicus [Long 2006, Brindley 2009a, Brindley 2009b]
- fibroblast (embryonic, derived from LPP-1 overexpression mutant and wild-type mice); Mus musculus [Long 2006]
- fibroblast cell line (immortalized cell line); Mus musculus [Yue 2004]
- filopodium; Homo sapiens [Sigal 2007]
- flower (PAPalpha and PAPbeta); Vigna unguiculata [Franca 2008]
- gastrointestinal tract (lipin-2); Mus musculus [Donkor 2009]
- germ cell; Drosophila melanogaster [Pyne 2004, Brindley 2009b]
- glioblastoma cell; Homo sapiens [Chatterjee 2011]
- gonad; Drosophila melanogaster [Pyne 2004]
- heart; Homo sapiens, Rattus norvegicus, Mus musculus [Kai 1997, Schoonderwoerd 1990, Brindley 2004, Harris 2007]
- heart (LPP-1a predominantly); Homo sapiens [Brindley 2004]
- heart (approximately fourfold higher in ventricular myocardium than in atrial tissue); Homo sapiens [Burgdorf 2008]
- heart (fatty liver dystrophy mice contain dramatically lower levels of Mg2+-dependent PAP activity than wild-type mice); Mus musculus [Harris 2007]
- heart (lipin-1); Mus musculus [Reue 2009]
- heart (ventricular and atrial tissue, isozyme PAP-2); Rattus norvegicus [Burgdorf 2008]
- heart (ventricular and atrial tissue, isozymes PAP-1 and PAP-2); Rattus norvegicus [Burgdorf 2008]
- HEK-293 cell; Homo sapiens [Pyne 2005, McDermott 2006, Bou Khalil 2010]
- HEK-293 cell (LPP3); Homo sapiens [Mechtcheriakova 2007]
- HeLa cell; Homo sapiens [Brindley 2004, Bou Khalil 2010]
- HEPA 1-6 cell; Mus musculus [Zhang 2008b]
- hepatocyte; Mus musculus, Rattus norvegicus [Zhang 2008b, Reue 2009]
- hepatocyte (lipin 2); Mus musculus [Han 2010]
- hepatocyte (primary); Rattus norvegicus [Bou Khalil 2009]
- hindgut (primordium); Drosophila melanogaster [Pyne 2004]
- Huh-7 cell; Homo sapiens [Ishimoto 2009, Mingorance 2018]
- HUVEC cell (LPP3); Homo sapiens [Mechtcheriakova 2007]
- ileum (lipin-2); Mus musculus [Donkor 2009]
- IM-9 cell; Homo sapiens [Takeuchi 2007]
- intestinal epithelium (isozyme LPP3); Mus musculus, Homo sapiens, Rattus norvegicus [Pyne 2004]
- intestinal mucosa (epithelial differentiation of intestinal mucosa leads to increased Dri-42/LPP-3 expression); Rattus norvegicus [Brindley 2004]
- intestinal mucosa (lipin-2, epithelial cell layer); Mus musculus [Donkor 2009]
- jejunum (lipin-2); Mus musculus [Donkor 2009]
- JURKAT cell; Homo sapiens [Fuentes 2003, Takeuchi 2007]
- kidney; Homo sapiens, Rattus norvegicus, Canis lupus familiaris, Mus musculus [Kai 1997, Waggoner 1995, Pyne 2005, Brindley 2004, Sun 2005, Mechtcheriakova 2007, Harris 2007]
- kidney (LPP-1 predominantly); Homo sapiens [Brindley 2004]
- kidney (fatty liver dystrophy mice contain dramatically lower levels of Mg2+-dependent PAP activity than wild-type mice); Mus musculus [Harris 2007]
- kidney (isozyme DPPL2); Homo sapiens [Takeuchi 2007]
- kidney (isozyme LPP2); Mus musculus [Pyne 2004]
- kidney (lipin-1); Mus musculus [Reue 2009]
- kidney (lipin-2, in the cortex, medulla, and papillae); Mus musculus [Donkor 2009]
- leaf; Spinacia oleracea, Vicia faba, Arachis hypogaea, Vigna radiata, Arabidopsis thaliana [Joyard 1979, Block 1983, Kocsis 1996, Nakamura 2007, Nakamura 2009, Eastmond 2011]
- leaf (PAPalpha and PAPbeta); Vigna unguiculata [Franca 2008]
- leukocyte (peripheral blood); Homo sapiens [Kai 1997]
- leukocyte (polymorphonuclear); Homo sapiens [Albert 2008]
- liver; Rattus norvegicus, Mus musculus, Homo sapiens [Berglund 1989, Martin 1987, Ide 1985, Butterwith 1984, Bowley 1977, Hosaka 1975, Waggoner 1995, Martin 1991, Humble 1991, Fleming 1995, Rahman 2002, Elabbadi 2002, Yue 2004, Brindley 2004, Pyne 2004, Gowri 2007, Harris 2007, Donkor 2007, Ryu 2009, Bou Khalil 2009, Bou Khalil 2010]
- liver (LPP-1 predominantly); Homo sapiens [Brindley 2004]
- liver (Mg2+-dependent PAP activity from fatty liver dystrophy mice is approximately half of that measured in wild-type); Mus musculus [Harris 2007]
- liver (expression of both splicing variants of lipin-1); Mus musculus, Rattus norvegicus [Reue 2008]
- liver (fatty liver dystrophy); Mus musculus [Harris 2007]
- liver (isozyme LPP2); Mus musculus [Pyne 2004]
- liver (lipin 2 is enriched in fatty liver dystrophic (fld) mice, whereas lipin 1 and lipin 3 protein is absent); Mus musculus [Han 2010]
- liver (lipin-1); Mus musculus [Reue 2009, Liu 2009]
- liver (lipin-1 and high activity of lipin-2); Mus musculus [Gropler 2009]
- liver (lipin-2, shows a uniform distribution pattern); Mus musculus [Donkor 2009]
- LNCaP cell (LPP1); Homo sapiens [Kai 2006]
- lung; Rattus norvegicus, Sus scrofa, Homo sapiens [Walton 1984, Casola 1981, Yeung 1979, Casola 1979, Spitzer 1978, Waggoner 1995, Brindley 2004, Sun 2005, Mechtcheriakova 2007]
- lung (LPP-1 predominantly); Homo sapiens [Brindley 2004]
- lung (PAP-2); Rattus norvegicus [Nanjundan 2000]
- lung (endothelial cell); Homo sapiens [Brindley 2009b]
- lung (fatty liver dystrophy mice contain dramatically lower levels of Mg2+-dependent PAP activity than wild-type mice); Mus musculus [Harris 2007]
- lung (fetal and adult); Rattus norvegicus [Ravinuthala 1978]
- lung (isozyme LPP2); Mus musculus [Pyne 2004]
- lung (lipin-2); Mus musculus [Donkor 2009]
- macrophage; Mus musculus [Grkovich 2009]
- McA-RH7777 cell; Rattus norvegicus [Bou Khalil 2010]
- MCF-7 cell; Homo sapiens [Takeuchi 2007]
- MDCK cell (Madine-Darby kidney cell line); Canis lupus familiaris [Pyne 2005]
- MEF cell; Mus musculus [Long 2006]
- MEF cell (embryonic fibroblast cell line); Mus musculus [Long 2006]
- mesoderm; Drosophila melanogaster [Pyne 2004]
- midgut; Drosophila melanogaster [Pyne 2004]
- muscle; Homo sapiens [Brindley 2009a]
- muscle (highest level of lipin-1); Mus musculus [Liu 2009]
- muscle (longissimus dorsi muscle, lipin1 gene and its isoforms); Sus scrofa [Wang 2010]
- myocardium; Homo sapiens [Burgdorf 2008]
- myocardium (isozyme PAP-2); Rattus norvegicus [Burgdorf 2008]
- myocardium (isozymes PAP-1 and PAP-2); Rattus norvegicus [Burgdorf 2008]
- neuron (PRG-1 is neuron-specific); Mus musculus, Homo sapiens, Rattus norvegicus [Pyne 2004]
- neuron (expression of PRG-1); Homo sapiens [Brindley 2004]
- neutrophil; Homo sapiens [Taylor 1993, English 1997]
- ovary; Homo sapiens [Kai 1997, Pyne 2005]
- ovary cancer cell; Homo sapiens [Brindley 2009b]
- ovary cancer cell (shows reduced LPP1 activity); Homo sapiens [Pyne 2005]
- pancreas; Homo sapiens [Kai 1997, Brindley 2004]
- pancreas (LPP-2 predominantly); Homo sapiens [Brindley 2004]
- pancreas (isozyme LPP2); Homo sapiens [Pyne 2004]
- pancreatic islet; Rattus norvegicus [Dunlop 1985]
- PC-3 cell; Homo sapiens [Takeuchi 2007]
- phagocyte (U937, THP-1 and MonoMac); Homo sapiens [Fuentes 2003]
- placenta; Homo sapiens [Kai 1997, Brindley 2004, Sun 2005]
- placenta (LPP-1 predominantly); Homo sapiens [Brindley 2004]
- placenta (LPP-2 predominantly); Homo sapiens [Brindley 2004]
- placenta (isozyme LPP2); Homo sapiens [Pyne 2004]
- plasma cell (specific expression of DPPL2); Homo sapiens [Takeuchi 2007]
- pod (PAPalpha); Vigna unguiculata [Franca 2008]
- posterior midgut; Drosophila melanogaster [Pyne 2009]
- preadipocyte; Mus musculus, Homo sapiens, Rattus norvegicus, Canis lupus familiaris [Pyne 2005, Koh 2008, Zhang 2008b, Kim 2010]
- preadipocyte cell line (lipin-2); Mus musculus [Brindley 2009a]
- prostate adenocarcinoma cell (LPP-1); Homo sapiens [Brindley 2004]
- prostate gland; Homo sapiens [Brindley 2004]
- prostate gland (isoenzyme PAP2a); Homo sapiens [Kai 1997]
- RAW-264.7 cell; Mus musculus [Grkovich 2009]
- retina; Drosophila melanogaster, Bos taurus [Garcia-Murillas 2006, Pasquare 2008]
- retina (rod outer segment); Bos taurus [Pasquare de Garcia 1986, Pasquare 1993]
- root; Arabidopsis thaliana [Eastmond 2011]
- root (PAPalpha and PAPbeta); Vigna unguiculata [Franca 2008]
- rosette leaf; Arabidopsis thaliana [Nakamura 2009]
- S2 cell; Drosophila melanogaster [Wang 2019]
- salivary gland (lipin-2, submandibular and submaxillary salivary glands); Mus musculus [Donkor 2009]
- seed (PAPalpha); Vigna unguiculata [Franca 2008]
- SH-SY5Y cell; Homo sapiens [Bou Khalil 2010]
- shoot; Arabidopsis thaliana [Nakamura 2007]
- shoot (high expression of isozyme LPPgamma); Arabidopsis thaliana [Nakamura 2007]
- skeletal muscle; Homo sapiens, Mus musculus, Rattus norvegicus [Kai 1997, Sun 2005, Harris 2007, Donkor 2007, Higashida 2008, Bou Khalil 2010]
- skeletal muscle (fatty liver dystrophy mice contain dramatically lower levels of Mg2+-dependent PAP activity than wild-type mice); Mus musculus [Harris 2007]
- skeletal muscle (lipin-1); Mus musculus [Reue 2009]
- skeletal muscle (lipin-1 accounts for all of the PAP1 activity in adipose tissue and skeletal muscle); Mus musculus, Homo sapiens, Rattus norvegicus [Reue 2008]
- skeletal muscle (low activity); Rattus norvegicus [Waggoner 1995]
- skin (low levels of lipin-1, whereas lipin-2 is absent); Mus musculus [Donkor 2009]
- small intestine; Homo sapiens [Kai 1997]
- spleen; Homo sapiens, Rattus norvegicus [Kai 1997, Waggoner 1995]
- spleen (lipin-2, in whole spleen and the white blood cell fraction of spleen, at ca. 10% of the levels observed in liver); Mus musculus [Donkor 2009]
- sporozoite (particularly high expression levels of the three lipid phosphate phosphatase (EtLPP) genes are detected in the sporozoite stage of the Eimeria tenella life cycle, suggesting that their encoded proteins might play an important biological function in the sporozoite stage); Eimeria tenella [Guo 2015]
- sporozoite (particularly high expression levels of the three lipid phosphate phosphatases (EtLPP) genes are detected in the sporozoite stage of the Eimeria tenella life cycle, suggesting that their encoded proteins might play an important biological function in the sporozoite stage); Eimeria tenella [Guo 2015]
- stem (PAPalpha and PAPbeta); Vigna unguiculata [Franca 2008]
- subcutaneous adipose tissue; Homo sapiens [Mlinar 2008]
- SW-480 cell; Homo sapiens [Chatterjee 2011]
- T-lymphocyte (specific expression of DPPL2); Homo sapiens [Takeuchi 2007]
- testis; Homo sapiens, Rattus norvegicus [Kai 1997, Waggoner 1995, Sun 2005]
- testis (high enzyme activity); Mus musculus [Yue 2004]
- testis (isozyme DPPL2); Homo sapiens [Takeuchi 2007]
- THP-1 cell; Homo sapiens [Takeuchi 2007]
- thymus; Homo sapiens, Rattus norvegicus, Sus scrofa [Kai 1997, Waggoner 1995, Kanoh 1992]
- thymus (lipin-2); Mus musculus [Donkor 2009]
- tongue (lipin-2, in squamous keratinized epithelium); Mus musculus [Donkor 2009]
- U-118MG cell; Homo sapiens [Chatterjee 2011]
- U-87MG cell; Homo sapiens [Chatterjee 2011]
- U-937 cell (promonocytic leukemia macrophage cell line); Homo sapiens [Grkovich 2006]
- uterus; Homo sapiens [Brindley 2004]
- uterus (predominantly in the glandular and luminal epithelium, apical region, overview); Mus musculus [Gowri 2007]
- white adipose tissue; Mus musculus, Homo sapiens, Rattus norvegicus [Donkor 2007, Bou Khalil 2010]
- WiDr cell; Homo sapiens [Takeuchi 2007]
- WISH cell; Homo sapiens [Balboa 1998]

Enzyme: EC 3.1.3.4: phosphatidate phosphatase.

References:
[Berglund 1989] Berglund, L.; Björkhem, I.; Angelin, B.; Einarsson, K. Activation of rat liver cytosolic phosphatidic acid phosphatase by nucleoside diphosphates (1989), Biochim. Biophys. Acta, 1002, 382-387.
[Martin 1987] Martin, A.; Hales, P.; Brindley, D.N. A rapid assay for measuring the activity and the Mg2+ and Ca2+ requirements of phosphatidate phosphohydrolase in cytosolic and microsomal fractions of rat liver (1987), Biochem. J., 245, 347-355.
[Wells 1986] Wells, G.N.; Osborne, L.J.; Jamdar, S.C Isolation and characterization of multiple forms of Mg2+-dependent phosphatidate phosphohydrolase from rat adipose cytosol (1986), Biochim. Biophys. Acta, 878, 225-237.
[Pasquare de Garcia 1986] Pasquare de Garcia, S.J.; Giusto, N.M. Phosphatidate phosphatase activity in isolated rod outer segment from bovine retina (1986), Biochim. Biophys. Acta, 875, 195-202.
[Dunlop 1985] Dunlop, M.; Larkins, R.G. Presence of membrane-associated phosphatidate phosphohydrolase activity in cultured islets and its stimulation by glucose (1985), FEBS Lett., 193, 231-235.
[Ide 1985] Ide, H.; Nakazawa, Y. Phosphatidate phosphatase in rat liver: the relationship between the activities with membrane-bound phosphatidate and aqueous dispersion of phosphatidate (1985), J. Biochem., 97, 45-54.
[Walton 1984] Walton, P.A.; Possmeyer, F. The role of Mg2+-dependent phosphatidate phosphohydrolase in pulmonary glycerolipid biosynthesis (1984), Biochim. Biophys. Acta, 796, 364-372.
[Jamdar 1984] Jamdar, S.C.; Osborne, L.J.; Wells, G.N. Glycerolipid biosynthesis in rat adipose tissue 12. Properties of Mg2+-dependent and -independent phosphatidate phosphohydrolase (1984), Arch. Biochem. Biophys., 233, 370-377.
[Butterwith 1984] Butterwith, S.C.; Hopewell, R.; Brindley, D.N. Partial purification and characterization of the soluble phosphatidate phosphohydrolase of rat liver (1984), Biochem. J., 220, 825-833.
[Joyard 1979] Joyard, J.; Douce, R. Characterization of phosphatidate phosphohydrolase activity associated with chloroplast envelope membranes (1979), FEBS Lett., 102, 147-150.
[Block 1983] Block, M.A.; Dorne, A.J.; Joyard, J.; Douce, R. The phosphatidic acid phosphatase of the chloroplast envelope is located on the inner envelope membrane (1983), FEBS Lett., 164, 111-115.
[Jamdar 1983] Jamdar, S.C.; Osborne, L.J. Glycerolipid biosynthesis in rat adipose tissue. 11. Effects of polyamines on Mg2+-dependent phosphatidate phosphohydrolase (1983), Biochim. Biophys. Acta, 752, 79-88.
[Casola 1981] Casola, P.G.; Possmayer, F. Separation and characterization of the membrane-bound and aqueously dispersed phosphatidate phosphatidic acid phosphohydrolase activities in rat lung (1981), Biochim. Biophys. Acta, 664, 298-315.
[Yeung 1979] Yeung, A.; Casola, P.G.; Wong, C.; Fellows, J.F.; Possmayer, F. Pulmonary phosphatidic acid phosphatase. A comparative study of the aqueously dispersed phosphatidate-dependent and membrane-bound phosphatidate-dependent phosphatidic acid phosphatase activities of rat lung (1979), Biochim. Biophys. Acta, 574, 226-239.
[Casola 1979] Casola, P.G.; Possmayer, F. Pulmonary phosphatidic acid phosphatase. Properties of membrane-bound phosphatidate-dependent phosphatidic acid phosphatase in rat lung (1979), Biochim. Biophys. Acta, 574, 212-225.
[Spitzer 1978] Spitzer, H.L.; Johnston, J.M. Characterization of phosphatidate phosphohydrolase activity associated with isolated lamellar bodies (1978), Biochim. Biophys. Acta, 531, 275-285.
[Ravinuthala 1978] Ravinuthala, H.R.; Miller, J.C.; Weinhold, P.A. Phosphatidate phosphatase: activity and properties in fetal and adult rat lung (1978), Biochim. Biophys. Acta, 530, 347-356.
[Bowley 1977] Bowley, M.; Cooling, J.; Burditt, S.L.; Brindley, D.N. The effects of amphiphilic cationic drugs and inorganic cations on the activity of phosphatidate phosphohydrolase (1977), Biochem. J., 165, 447-454.
[Hosaka 1975] Hosaka, K.; Yamashita, S.; Numa, S. Partial purification, properties, and subcellular distribution of rat liver phosphatidate phosphatase (1975), J. Biochem., 77, 501-509.
[Meban 1972] Meban, C. Localization of phosphatidic acid phosphatase activity in granular pneumocytes (1972), J. Cell Biol., 53, 249-252.
[Jamdar 1994] Jamdar, S.C.; Cao, W.F. Properties of phosphatidate phosphohydrolase in rat adipose tissue (1994), Biochem. J., 301, 793-799.
[Balboa 1998] Balboa, M.A.; Balsinde, J.; Dennis, E.A. Involvement of phosphatidate phosphohydrolase in arachidonic acid mobilization in human amniotic WISH cells (1998), J. Biol. Chem., 273, 7684-7690.
[Kai 1997] Kai, M.; Wada, I.; Imai, S.; Sakane, F.; Kanoh, H. Cloning and characterization of two human isozymes of Mg2+-independent phosphatidic acid phosphatase (1997), J. Biol. Chem., 272, 24572-24578.
[Waggoner 1995] Waggoner, D.W.; Martin, A.; Dewald, J.; Gomez-Munoz, A.; Brindley, D.N. Purification and characterization of a novel plasma membrane phosphatidate phosphohydrolase from rat liver (1995), J. Biol. Chem., 270, 19422-19429.
[Kanoh 1992] Kanoh, H.; Imai, S.; Yamada, K.; Sakane, F. Purification and properties of phosphatidic acid phosphatase from porcine thymus membranes (1992), J. Biol. Chem., 267, 25309-25314.
[Taylor 1993] Taylor, G.S.; Ladd, A.; James, J.; Greene, B.; English, D. Characterization of phosphatidic acid phosphohydrolase in neutrophil subcellular fractions (1993), Biochim. Biophys. Acta, 1175, 219-224.
[Schoonderwoerd 1990] Schoonderwoerd, K.; Broekhoven-Schokker, S.; Hulsmann, W.C.; Stam, H. Properties of phosphatidate phosphohydrolase and diacylglycerol acyltransferase activities in the isolated rat heart (1990), Biochem. J., 268, 487-492.
[Martin 1991] Martin, A.; Gomez-Munoz, A.; Jamal, Z.; Brindley, D.N. Characterization and assay of phosphatidate phosphatase (1991), Methods Enzymol., 197, 553-563.
[Pasquare 1993] Pasquare, S.J.; Giusto, N.M. Differential properties of phosphatidate phosphohydrolase and diacylglyceride lipase activities in retinal subcellular fractions and rod outer segments (1993), Comp. Biochem. Physiol. B, 104, 141-148.
[Humble 1991] Humble, E.; Berglund, L. Stimulation and inhibition of the activity of rat liver cytosolic phosphatidate phosphohydrolase by various phospholipids (1991), J. Lipid Res., 32, 1869-1873.
[Kocsis 1996] Kocsis, M.G.; Weselake, R.J. Phosphatidate phosphatases of mammals, yeast, and higher plants (1996), Lipids, 31, 785-802.
[Fleming 1995] Fleming, I.N.; Yeaman, S.J. Purification and characterization of N-ethylmaleimide-insensitive phosphatidic acid phosphohydrolase (PAP2) from rat liver (1995), Biochem. J., 308, 983-989.
[English 1997] English, D.; Martin, M.; Harvea, K.A.; Akard, L.P.; Allen, R.; Widlanski, T.S.; Garcia, J.G.; Siddiqui, R.A. Characterization and purification of neutrophil ecto-phosphatidic acid phosphohydrolase (1997), Biochem. J., 324, 941-950.
[Pasquare 2000] Pasquare, S.J.; Salvador, G.A.; Roque, M.E.; Giusto, N.M. Effect of light on phosphatidate phosphohydrolase activity of retina rod outer segments: the role of transducin (2000), Arch. Biochem. Biophys., 379, 299-306.
[Nanjundan 2000] Nanjundan, M.; Possmayer, F. Characterization of the pulmonary N-ethylmaleimide-insensitive phosphatidate phosphohydrolase (2000), Exp. Lung Res., 26, 361-381.
[Rahman 2002] Rahman, S.M.; Huda, M.N.; Uddin, M.N.; Akhteruzzaman, S. Short-term administration of conjugated linoleic acid reduces liver triglyceride concentration and phosphatidate phosphohydrolase activity in OLETF rats (2002), J. Biochem. Mol. Biol., 35, 494-497.
[Fuentes 2003] Fuentes, L.; Perez, R.; Nieto, M.L.; Balsinde, J.; Balboa, M.A. Bromoenol lactone promotes cell death by a mechanism involving phosphatidate phosphohydrolase-1 rather than calcium-independent phospholipase A2 (2003), J. Biol. Chem., 278, 44683-44690.
[Elabbadi 2002] Elabbadi, N.; Day, C.P.; Virden, R.; Yeaman, S.J. Regulation of phosphatidic acid phosphohydrolase 1 by fatty acids (2002), Lipids, 37, 69-73.
[Long 2006] Long, J.S.; Yokoyama, K.; Tigyi, G.; Pyne, N.J.; Pyne, S. Lipid phosphate phosphatase-1 regulates lysophosphatidic acid- and platelet-derived-growth-factor-induced cell migration (2006), Biochem. J., 394, 495-500.
[Pyne 2005] Pyne, S.; Long, J.S.; Ktistakis, N.T.; Pyne, N.J. Lipid phosphate phosphatases and lipid phosphate signalling (2005), Biochem. Soc. Trans., 33, 1370-1374.
[Burnett 2004] Burnett, C.; Makridou, P.; Hewlett, L.; Howard, K. Lipid phosphate phosphatases dimerise, but this interaction is not required for in vivo activity (2004), BMC Biochem., 5, 2.
[Yue 2004] Yue, J.; Yokoyama, K.; Balazs, L.; Baker, D.L.; Smalley, D.; Pilquil, C.; Brindley, D.N.; Tigyi, G. Mice with transgenic overexpression of lipid phosphate phosphatase-1 display multiple organotypic deficits without alteration in circulating lysophosphatidate level (2004), Cell. Signal., 16, 385-399.
[Brindley 2004] Brindley, D.N. Lipid phosphate phosphatases and related proteins: signaling functions in development, cell division, and cancer (2004), J. Cell. Biochem., 92, 900-912.
[Pasquare 2004] Pasquare, S.J.; Salvador, G.A.; Giusto, N.M. Phospholipase D and phosphatidate phosphohydrolase activities in rat cerebellum during aging (2004), Lipids, 39, 553-560.
[Sun 2005] Sun, L.; Gu, S.; Sun, Y.; Zheng, D.; Wu, Q.; Li, X.; Dai, J.; Ji, C.; Xie, Y.; Mao, Y. Cloning and characterization of a novel human phosphatidic acid phosphatase type 2, PAP2d, with two different transcripts PAP2d_v1 and PAP2d_v2 (2005), Mol. Cell. Biochem., 272, 91-96.
[Garcia-Murillas 2006] Garcia-Murillas, I.; Pettitt, T.; Macdonald, E.; Okkenhaug, H.; Georgiev, P.; Trivedi, D.; Hassan, B.; Wakelam, M.; Raghu, P. Iazaro encodes a lipid phosphate phosphohydrolase that regulates phosphatidylinositol turnover during Drosophila phototransduction (2006), Neuron, 49, 533-546.
[Pyne 2004] Pyne, S.; Kong, K.C.; Darroch, P.I. Lysophosphatidic acid and sphingosine 1-phosphate biology: the role of lipid phosphate phosphatases (2004), Semin. Cell Dev. Biol., 15, 491-501.
[Burgdorf 2008] Burgdorf, C.; Prey, A.; Richardt, G.; Kurz, T. A HPLC-fluorescence detection method for determination of phosphatidic acid phosphohydrolase activity: application in human myocardium (2008), Anal. Biochem., 374, 291-297.
[Gowri 2007] Gowri, P.M.; Sengupta, S.; Bertera, S.; Katzenellenbogen, B.S. Lipin1 regulation by estrogen in uterus and liver: implications for diabetes and fertility (2007), Endocrinology, 148, 3685-3693.
[Mechtcheriakova 2007] Mechtcheriakova, D.; Wlachos, A.; Sobanov, J.; Bornancin, F.; Zlabinger, G.; Baumruker, T.; Billich, A. FTY720-phosphate is dephosphorylated by lipid phosphate phosphatase 3 (2007), FEBS Lett., 581, 3063-3068.
[Takeuchi 2007] Takeuchi, M.; Harigai, M.; Momohara, S.; Ball, E.; Abe, J.; Furuichi, K.; Kamatani, N. Cloning and characterization of DPPL1 and DPPL2, representatives of a novel type of mammalian phosphatidate phosphatase (2007), Gene, 399, 174-180.
[Kai 2006] Kai, M.; Sakane, F.; Jia, Y.; Imai, S.; Yasuda, S.; Kanoh, H. Lipid phosphate phosphatases 1 and 3 are localized in distinct lipid rafts (2006), J. Biochem., 140, 677-686.
[Grkovich 2006] Grkovich, A.; Johnson, C.A.; Buczynski, M.W.; Dennis, E.A. Lipopolysaccharide-induced cyclooxygenase-2 expression in human U937 macrophages is phosphatidic acid phosphohydrolase-1-dependent (2006), J. Biol. Chem., 281, 32978-32987.
[Harris 2007] Harris, T.E.; Huffman, T.A.; Chi, A.; Shabanowitz, J.; Hunt, D.F.; Kumar, A.; Lawrence, J.C. Insulin controls subcellular localization and multisite phosphorylation of the phosphatidic acid phosphatase, lipin 1 (2007), J. Biol. Chem., 282, 277-286.
[Nakamura 2007] Nakamura, Y.; Tsuchiya, M.; Ohta, H. Plastidic phosphatidic acid phosphatases identified in a distinct subfamily of lipid phosphate phosphatases with prokaryotic origin (2007), J. Biol. Chem., 282, 29013-29021.
[Donkor 2007] Donkor, J.; Sariahmetoglu, M.; Dewald, J.; Brindley, D.N.; Reue, K. Three mammalian lipins act as phosphatidate phosphatases with distinct tissue expression patterns (2007), J. Biol. Chem., 282, 3450-3457.
[Sigal 2007] Sigal, Y.J.; Quintero, O.A.; Cheney, R.E.; Morris, A.J. Cdc42 and ARP2/3-independent regulation of filopodia by an integral membrane lipid-phosphatase-related protein (2007), J. Cell Sci., 120, 340-352.
[Albert 2008] Albert, D.; Pergola, C.; Koeberle, A.; Dodt, G.; Steinhilber, D.; Werz, O. The role of diacylglyceride generation by phospholipase D and phosphatidic acid phosphatase in the activation of 5-lipoxygenase in polymorphonuclear leukocytes (2008), J. Leukoc. Biol., 83, 1019-1027.
[McDermott 2006] McDermott, M.I.; Sigal, Y.J.; Crump, J.S.; Morris, A.J. Enzymatic analysis of lipid phosphate phosphatases (2006), Methods, 39, 169-179.
[Long 2008] Long, J.S.; Pyne, N.J.; Pyne, S. Lipid phosphate phosphatases form homo- and hetero-oligomers: catalytic competency, subcellular distribution and function (2008), Biochem. J., 411, 371-377.
[Grkovich 2009] Grkovich, A.; Armando, A.; Quehenberger, O.; Dennis, E.A. TLR-4 mediated group IVA phospholipase A2 activation is phosphatidic acid phosphohydrolase 1 and protein kinase C dependent (2009), Biochim. Biophys. Acta, 1791, 975-982.
[Ryu 2009] Ryu, D.; Oh, K.J.; Jo, H.Y.; Hedrick, S.; Kim, Y.N.; Hwang, Y.J.; Park, T.S.; Han, J.S.; Choi, C.S.; Montminy, M.; Koo, S.H. TORC2 regulates hepatic insulin signaling via a mammalian phosphatidic acid phosphatase, LIPIN1 (2009), Cell Metab., 9, 240-251.
[Grimsey 2008] Grimsey, N.; Han, G.S.; OHara, L.; Rochford, J.J.; Carman, G.M.; Siniossoglou, S. Temporal and spatial regulation of the phosphatidate phosphatases lipin 1 and 2 (2008), J. Biol. Chem., 283, 29166-29174.
[Gropler 2009] Gropler, M.C.; Harris, T.E.; Hall, A.M.; Wolins, N.E.; Gross, R.W.; Han, X.; Chen, Z.; Finck, B.N. Lipin 2 is a liver-enriched phosphatidate phosphohydrolase enzyme that is dynamically regulated by fasting and obesity in mice (2009), J. Biol. Chem., 284, 6763-6772.
[Reue 2008] Reue, K.; Brindley, D.N. Thematic Review Series: Glycerolipids. Multiple roles for lipins/phosphatidate phosphatase enzymes in lipid metabolism (2008), J. Lipid Res., 49, 2493-2503.
[Bou Khalil 2009] Bou Khalil, M.; Sundaram, M.; Zhang, H.Y.; Links, P.H.; Raven, J.F.; Manmontri, B.; Sariahmetoglu, M.; Tran, K.; Reue, K.; Brindley, D.N.; Yao, Z. The level and compartmentalization of phosphatidate phosphatase-1 (lipin-1) control the assembly and secretion of hepatic VLDL (2009), J. Lipid Res., 50, 47-58.
[Pasquare 2008] Pasquare, S.J.; Salvador, G.A.; Giusto, N.M. Involvement of lysophosphatidic acid, sphingosine 1-phosphate and ceramide 1-phosphate in the metabolization of phosphatidic acid by lipid phosphate phosphatases in bovine rod outer segments (2008), Neurochem. Res., 33, 1205-1215.
[Franca 2008] Franca, M.G.; Matos, A.R.; Darcy-Lameta, A.; Passaquet, C.; Lichtle, C.; Zuily-Fodil, Y.; Pham-Thi, A.T. Cloning and characterization of drought-stimulated phosphatidic acid phosphatase genes from Vigna unguiculata (2008), Plant Physiol. Biochem., 46, 1093-1100.
[Higashida 2008] Higashida, K.; Higuchi, M.; Terada, S. Potential role of lipin-1 in exercise-induced mitochondrial biogenesis (2008), Biochem. Biophys. Res. Commun., 374, 587-591.
[Brindley 2009a] Brindley, D.N.; Pilquil, C.; Sariahmetoglu, M.; Reue, K. Phosphatidate degradation: phosphatidate phosphatases (lipins) and lipid phosphate phosphatases (2009), Biochim. Biophys. Acta, 1791, 956-961.
[Pyne 2009] Pyne, S.; Lee, S.C.; Long, J.; Pyne, N.J. Role of sphingosine kinases and lipid phosphate phosphatases in regulating spatial sphingosine 1-phosphate signalling in health and disease (2009), Cell. Signal., 21, 14-21.
[Mlinar 2008] Mlinar, B.; Pfeifer, M.; Vrtacnik-Bokal, E.; Jensterle, M.; Marc, J. Decreased lipin 1 beta expression in visceral adipose tissue is associated with insulin resistance in polycystic ovary syndrome (2008), Eur. J. Endocrinol., 159, 833-839.
[Koh 2008] Koh, Y.K.; Lee, M.Y.; Kim, J.W.; Kim, M.; Moon, J.S.; Lee, Y.J.; Ahn, Y.H.; Kim, K.S. Lipin1 is a key factor for the maturation and maintenance of adipocytes in the regulatory network with CCAAT/enhancer-binding protein alpha and peroxisome proliferator-activated receptor gamma 2 (2008), J. Biol. Chem., 283, 34896-34906.
[Ishimoto 2009] Ishimoto, K.; Nakamura, H.; Tachibana, K.; Yamasaki, D.; Ota, A.; Hirano, K.; Tanaka, T.; Hamakubo, T.; Sakai, J.; Kodama, T.; Doi, T. Sterol-mediated regulation of human lipin 1 gene expression in hepatoblastoma cells (2009), J. Biol. Chem., 284, 22195-22205.
[Donkor 2009] Donkor, J.; Zhang, P.; Wong, S.; OLoughlin, L.; Dewald, J.; Kok, B.P.; Brindley, D.N.; Reue, K. A conserved serine residue is required for the phosphatidate phosphatase activity but not the transcriptional coactivator functions of lipin-1 and lipin-2 (2009), J. Biol. Chem., 284, 29968-29978.
[Han 2010] Han, G.S.; Carman, G.M. Characterization of the human LPIN1-encoded phosphatidate phosphatase isoforms (2010), J. Biol. Chem., 285, 14628-14638.
[Gorjanacz 2009] Gorjanacz, M.; Mattaj, I.W. Lipin is required for efficient breakdown of the nuclear envelope in Caenorhabditis elegans (2009), J. Cell Sci., 122, 1963-1969.
[Zhang 2008b] Zhang, P.; OLoughlin, L.; Brindley, D.N.; Reue, K. Regulation of lipin-1 gene expression by glucocorticoids during adipogenesis (2008), J. Lipid Res., 49, 1519-1528.
[Reue 2009] Reue, K.; Dwyer, J.R. Lipin proteins and metabolic homeostasis (2009), J. Lipid Res., 50 Suppl, S109-S114.
[Brindley 2009b] Brindley, D.N.; Pilquil, C. Lipid phosphate phosphatases and signaling (2009), J. Lipid Res., 50 Suppl, S225-S230.
[Wang 2010] Wang, Q.; Ji, C.; Huang, J.; Yang, F.; Zhang, H.; Liu, L.; Yin, J. The mRNA of lipin1 and its isoforms are differently expressed in the longissimus dorsi muscle of obese and lean pigs (2010), Mol. Biol. Rep., 38, 319-325.
[Kim 2010] Kim, H.B.; Kumar, A.; Wang, L.; Liu, G.H.; Keller, S.R.; Lawrence, J.C.; Finck, B.N.; Harris, T.E. Lipin 1 represses NFATc4 transcriptional activity in adipocytes to inhibit secretion of inflammatory factors (2010), Mol. Cell. Biol., 30, 3126-3139.
[Liu 2009] Liu, G.H.; Gerace, L. Sumoylation regulates nuclear localization of lipin-1alpha in neuronal cells (2009), PLoS ONE, 4, e7031.
[Nakamura 2009] Nakamura, Y.; Koizumi, R.; Shui, G.; Shimojima, M.; Wenk, M.R.; Ito, T.; Ohta, H. Arabidopsis lipins mediate eukaryotic pathway of lipid metabolism and cope critically with phosphate starvation (2009), Proc. Natl. Acad. Sci. USA, 106, 20978-20983.
[Siniossoglou 2009] Siniossoglou, S. Lipins, lipids and nuclear envelope structure (2009), Traffic, 10, 1181-1187.
[Bou Khalil 2010] Bou Khalil, M.; Blais, A.; Figeys, D.; Yao, Z. Lipin - The bridge between hepatic glycerolipid biosynthesis and lipoprotein metabolism (2010), Biochim. Biophys. Acta, 1801, 1249-1259.
[Renault 2010] Renault, A.D.; Kunwar, P.S.; Lehmann, R. Lipid phosphate phosphatase activity regulates dispersal and bilateral sorting of embryonic germ cells in Drosophila (2010), Development, 137, 1815-1823.
[Wang 2011] Wang, H.; Zhang, J.; Qiu, W.; Han, G.S.; Carman, G.M.; Adeli, K. Lipin-1gamma isoform is a novel lipid droplet-associated protein highly expressed in the brain (2011), FEBS Lett., 585, 1979-1984.
[Ren 2010] Ren, H.; Federico, L.; Huang, H.; Sunkara, M.; Drennan, T.; Frohman, M.; Smyth, S.; Morris, A. A phosphatidic acid binding/nuclear localization motif determines lipin1 function in lipid metabolism and adipogenesis (2010), Mol. Biol. Cell, 21, 3171-3181.
[Chatterjee 2011] Chatterjee, I.; Humtsoe, J.O.; Kohler, E.E.; Sorio, C.; Wary, K.K. Lipid phosphate phosphatase-3 regulates tumor growth via beta-catenin and Cyclin-D1 signaling (2011), Mol. Cancer, 10, 51.
[Eastmond 2011] Eastmond, P.J.; Quettier, A.L.; Kroon, J.T.; Craddock, C.; Adams, N.; Slabas, A.R. A phosphatidate phosphatase double mutant provides a new insight into plant membrane lipid homeostasis (2011), Plant Signal. Behav., 6, 526-527.
[Cao 2014] Cao, H.; Sethumadhavan, K.; Grimm, C.C.; Ullah, A.H. Characterization of a soluble phosphatidic acid phosphatase in bitter melon (Momordica charantia) (2014), PLoS ONE, 9, e106403.
[Wang 2019] Wang, W.; Xin, J.; Yang, X.; Lam, S.; Shui, G.; Wang, Y.; Huang, X. Lipid-gene regulatory network reveals coregulations of triacylglycerol with phosphatidylinositol/lysophosphatidylinositol and with hexosyl-ceramide (2019), Biochim. Biophys. Acta, 1864, 168-180 .
[Touat-Hamici 2016] Touat-Hamici, Z.; Weidmann, H.; Blum, Y.; Proust, C.; Durand, H.; Iannacci, F.; Codoni, V.; Gaignard, P.; Therond, P.; Civelek, M.; Karabina, S.A.; Lusis, A.J.; Cambien, F.; Ninio, E. Role of lipid phosphate phosphatase 3 in human aortic endothelial cell function (2016), Cardiovasc. Res., 112, 702-713 .
[Guo 2015] Guo, A.; Cai, J.; Luo, X.; Zhang, S.; Hou, J.; Li, H.; Cai, X. Cloning and characterization of three Eimeria tenella lipid phosphate phosphatases (2015), PLoS ONE, 10, e122736 .
[Federico 2018] Federico, L.; Yang, L.; Brandon, J.; Panchatcharam, M.; Ren, H.; Mueller, P.; Sunkara, M.; Escalante-Alcalde, D.; Morris, A.J.; Smyth, S.S. Lipid phosphate phosphatase 3 regulates adipocyte sphingolipid synthesis, but not developmental adipogenesis or diet-induced obesity in mice (2018), PLoS ONE, 13, e0198063 .
[Mingorance 2018] Mingorance, L.; Castro, V.; Avila-Perez, G.; Calvo, G.; Rodriguez, M.J.; Carrascosa, J.L.; Perez-Del-Pulgar, S.; Forns, X.; Gastaminza, P. Host phosphatidic acid phosphatase lipin1 is rate limiting for functional hepatitis C virus replicase complex formation (2018), PLoS Pathog., 14, e1007284 .